Pathway figure: MiRNA processing pathway
Paper: Dissimilar Appearances Are Deceptive–Common microRNAs and Therapeutic Strategies in Liver Cancer and Melanoma. Lisa Linck-Paulus, et al. Cells. 2020 Jan;9(1):114. PMC7017070, F1
Candidate Homo sapiens genes, from OCR of the figure and alias matching: DGCR8, DROSHA, XPO5
Candidate Mus musculus genes, from OCR of the figure and alias matching: Dgcr8, Drosha, Xpo5

Caption: MiRNA processing pathway. Long primary miRNA transcripts (pri-miRNA) are processed in the nucleus by Drosha and DGCR8 [,,,]. The pre-miRNA is transferred into the cytoplasm by Exportin 5 (XPO5) and further processed by Dicer and TRBP [,]. The resulting miRNA duplex is loaded onto AGO at which point one strand is degraded [,]. The remaining mature miRNA strand forms the “RNA induced silencing complex” (RISC) together with AGO and GW182 [,]. The main function of the RISC is the translational repression of complementary target mRNAs [].
